Target: RAPGEFL1
Organism: Homo sapiens
Identifier: Q9UHV5
Protein name: Rap guanine nucleotide exchange factor-like 1

Regulation collected from pathway and interaction resources:
1. E2F4 (Transcription factor E2F4) regulates transcription of RAPGEFL1 [HTRIdb; PMID 17531812]
2. MYC (Myc proto-oncogene protein) regulates transcription of RAPGEFL1 [HTRIdb; PMID 18414489]

Intercellular roles and location: intracellular